Pathway: N-acetylneuraminate metabolism
Organism: Gorilla gorilla gorilla (Western lowland gorilla)

Class: Amino-sugar metabolism

Member: Cytidine monophosphate-N-acetylneuraminic acid hydroxylase, gene CMAH, UniProt Q8MJC8, EC 1.14.18.2
  CMP-N-acetyl-beta-neuraminate + 2 Fe(II)-[cytochrome b5] + O2 + 2 H(+) = CMP-N-glycoloyl-beta-neuraminate + 2 Fe(III)-[cytochrome b5] + H2O [RHEA:16145]
  Cofactors: [2Fe-2S] cluster
  Location: Cytoplasm
